SOG2 (SGD:S000005880)
GO-CAM causal activity model. Organism: Saccharomyces cerevisiae S288C.

Annotated activities:
- SOG2 acts in signal transduction [PMID 12972564]
- SOG2 acts in septum digestion after cytokinesis [PMID 12972564]
- SOG2 acts in budding cell apical bud growth [PMID 12972564]
- SOG2 has no recorded molecular function [GO_REF:0000015]
Other statements:
- SOG2 (located in cellular bud) [PMID 12972564]
- SOG2 (located in cytoplasm) [PMID 14562095]
- SOG2 (located in incipient cellular bud site) [PMID 12972564]
- SOG2 (located in mating projection tip) [PMID 12972564]